RAB12 (RAB12, member RAS oncogene family)
Signalling relations curated in SPIKE. Organism: Homo sapiens.

- Member of: Rab GTPases (family)